RHEA:26111: UDP-N-acetylglucosamine 4,6-dehydratase (inverting)

Enzyme classification: EC 4.2.1.115, UDP-N-acetylglucosamine 4,6-dehydratase (inverting)
Equation: UDP-N-acetyl-alpha-D-glucosamine = UDP-2-acetamido-2,6-dideoxy-beta-L-arabino-hex-4-ulose + H2O
Participants:
- UDP-N-acetyl-alpha-D-glucosamine [UDP-N-acetyl-α-D-glucosamine(2−)]: CHEBI:57705; formula C17H25N3O17P2, charge -2; SMILES CC(=O)N[C@H]1[C@@H](OP(=O)([O-])OP(=O)([O-])OC[C@H]2O[C@@H](n3ccc(=O)[nH]c3=O)[C@H](O)[C@@H]2O)O[C@H](CO)[C@@H](O)[C@@H]1O
- UDP-2-acetamido-2,6-dideoxy-beta-L-arabino-hex-4-ulose [UDP-2-acetamido-2,6-dideoxy-β-L-arabino-hex-4-ulose(2−)]: CHEBI:60101; formula C17H23N3O16P2, charge -2; SMILES CC(=O)N[C@H]1[C@@H](OP(=O)([O-])OP(=O)([O-])OC[C@H]2O[C@@H](n3ccc(=O)[nH]c3=O)[C@H](O)[C@@H]2O)O[C@@H](C)C(=O)[C@@H]1O
- H2O [water]: CHEBI:15377; formula H2O, charge 0; SMILES O
Reaction SMILES (left to right): CC(=O)N[C@H]1[C@@H](OP(=O)([O-])OP(=O)([O-])OC[C@H]2O[C@@H](N3C=CC(=O)NC3=O)[C@H](O)[C@@H]2O)O[C@H](CO)[C@@H](O)[C@@H]1O>>CC(=O)N[C@H]1[C@@H](OP(=O)([O-])OP(=O)([O-])OC[C@H]2O[C@@H](N3C=CC(=O)NC3=O)[C@H](O)[C@@H]2O)O[C@@H](C)C(=O)[C@@H]1O.[H]O[H]
Status: approved, chemically balanced.
Cross-references: MetaCyc RXN-9998; KEGG R09697

Enzymes curated in Swiss-Prot (4 proteins, 4 organisms):
- Campylobacter jejuni subsp. jejuni serotype O:2 (strain ATCC 700819 / NCTC 11168): pseB, UDP-N-acetylglucosamine 4,6-dehydratase (inverting) (Q0P8W4; experimental; PMID:16286454)
- Helicobacter pylori (strain ATCC 700392 / 26695) (Campylobacter pylori): pseB, UDP-N-acetylglucosamine 4,6-dehydratase (inverting) (O25511; experimental; PMID:16286454)
- Pseudomonas aeruginosa: wbjB, UDP-N-acetylglucosamine 4,6-dehydratase (inverting) (Q9XC61; physiological direction left-to-right; experimental; PMID:15778500)
- Campylobacter jejuni subsp. jejuni serotype O:23/36 (strain 81-176): pseB, UDP-N-acetylglucosamine 4,6-dehydratase (inverting) (Q5QKR8)

Literature: PMID:16751642, PMID:16651261, PMID:16286454, PMID:11580835, PMID:12791140, PMID:18845311, PMID:24157361
